Reaction: NAD+ + (+)-cis-3,4-Dihydrophenanthrene-3,4-diol <-> NADH + H+ + Phenanthrene-3,4-diol (SABIO-RK)